Organism: Maridesulfovibrio salexigens (strain ATCC 14822 / DSM 2638 / NCIMB 8403 / VKM B-1763) (Desulfovibrio salexigens)

Sub-pathway: L-glutamate 5-semialdehyde from L-glutamate
Step 1 of 2: Glutamate 5-kinase, gene proB (Desal_0851), UniProt C6BZ93, EC 2.7.2.11
  L-glutamate + ATP = L-glutamyl 5-phosphate + ADP [RHEA:14877]
  Location: Cytoplasm
  Evidence for the pathway: by sequence model
Step 2 of 2: Gamma-glutamyl phosphate reductase, gene proA (Desal_1535), UniProt C6BSC1, EC 1.2.1.41
  L-glutamate 5-semialdehyde + phosphate + NADP(+) = L-glutamyl 5-phosphate + NADPH + H(+) [RHEA:19541]
  Location: Cytoplasm
  Evidence for the pathway: by sequence model

Pathway: L-proline biosynthesis (amino-acid biosynthesis) in Maridesulfovibrio salexigens (strain ATCC 14822 / DSM 2638 / NCIMB 8403 / VKM B-1763) (Desulfovibrio salexigens).
